Organism: Salmonella gallinarum (strain 287/91 / NCTC 13346)

Sub-pathway: precorrin-2 from uroporphyrinogen III
Step 1 of 1: Siroheme synthase, gene cysG (SG3962), UniProt B5R7N6, EC 2.1.1.107, 1.3.1.76, 4.99.1.4
  uroporphyrinogen III + 2 S-adenosyl-L-methionine = precorrin-2 + 2 S-adenosyl-L-homocysteine + H(+) [RHEA:32459]
  precorrin-2 + NAD(+) = sirohydrochlorin + NADH + 2 H(+) [RHEA:15613]
  siroheme + 2 H(+) = sirohydrochlorin + Fe(2+) [RHEA:24360]
  Evidence for the pathway: by sequence model

Sub-pathway: sirohydrochlorin from precorrin-2
Step 1 of 1: Siroheme synthase, gene cysG (SG3962), UniProt B5R7N6, EC 2.1.1.107, 1.3.1.76, 4.99.1.4
  uroporphyrinogen III + 2 S-adenosyl-L-methionine = precorrin-2 + 2 S-adenosyl-L-homocysteine + H(+) [RHEA:32459]
  precorrin-2 + NAD(+) = sirohydrochlorin + NADH + 2 H(+) [RHEA:15613]
  siroheme + 2 H(+) = sirohydrochlorin + Fe(2+) [RHEA:24360]
  Function: Multifunctional enzyme that catalyzes the SAM-dependent methylations of uroporphyrinogen III at position C-2 and C-7 to form precorrin-2 via precorrin-1. Then it catalyzes the NAD-dependent ring dehydrogenation of precorrin-2 to yield sirohydrochlorin. Finally, it catalyzes the ferrochelation of sirohydrochlorin to yield siroheme.
  Evidence for the pathway: by sequence model

Sub-pathway: siroheme from sirohydrochlorin
Step 1 of 1: Siroheme synthase, gene cysG (SG3962), UniProt B5R7N6, EC 2.1.1.107, 1.3.1.76, 4.99.1.4
  uroporphyrinogen III + 2 S-adenosyl-L-methionine = precorrin-2 + 2 S-adenosyl-L-homocysteine + H(+) [RHEA:32459]
  precorrin-2 + NAD(+) = sirohydrochlorin + NADH + 2 H(+) [RHEA:15613]
  siroheme + 2 H(+) = sirohydrochlorin + Fe(2+) [RHEA:24360]
  Function: Multifunctional enzyme that catalyzes the SAM-dependent methylations of uroporphyrinogen III at position C-2 and C-7 to form precorrin-2 via precorrin-1. Then it catalyzes the NAD-dependent ring dehydrogenation of precorrin-2 to yield sirohydrochlorin. Finally, it catalyzes the ferrochelation of sirohydrochlorin to yield siroheme.
  Evidence for the pathway: by sequence model

Pathway: siroheme biosynthesis (porphyrin-containing compound metabolism) in Salmonella gallinarum (strain 287/91 / NCTC 13346).
